Organism: Homo sapiens
Source: CollecTRI2
Regulator class: DNA-binding transcription factor
Content: signed links from curated resources and from text mining of abstracts (ExTRI2); counts in brackets are statements of an increase or a decrease

Activated targets (15):
- MUC1 (mucin 1, cell surface associated): ExTRI2, GEREDB; PMID 15893750
- PRM2 (protamine 2): ExTRI2; PMID 11675468
- CCND1 (cyclin D1): ExTRI2, NTNU Curated (11 up, 0 down); PMID 16508013, 19730435, 20133805, 17158914, 29568941, 19749785, 25107366
- CLDN2 (claudin 2): ExTRI2; PMID 20133805
- NCF2 (neutrophil cytosolic factor 2): ExTRI2 (2 up, 0 down); PMID 37612524
- CDKN1A (cyclin dependent kinase inhibitor 1A): ExTRI2 (2 up, 0 down); PMID 22711822
- MMP1 (matrix metallopeptidase 1): ExTRI2; PMID 33816248
- CTNNB1 (catenin beta 1): ExTRI2; PMID 19749785
- SLC3A2 (solute carrier family 3 member 2): ExTRI2; PMID 31189097
- MAPK8 (mitogen-activated protein kinase 8): ExTRI2; PMID 27569444
- SLC7A5 (solute carrier family 7 member 5): ExTRI2; PMID 31189097
- IGFBP1 (insulin like growth factor binding protein 1): ExTRI2; PMID 16865284
- MAP3K7 (mitogen-activated protein kinase kinase kinase 7): ExTRI2; PMID 27569444
- PCNA (proliferating cell nuclear antigen): ExTRI2; PMID 16508013, 29568941, 37831180
- MAPK14 (mitogen-activated protein kinase 14): ExTRI2; PMID 27569444

Repressed targets (15):
- KLF4 (KLF transcription factor 4): ExTRI2 (0 up, 2 down); PMID 37608570, 19328795
- ERBB2 (erb-b2 receptor tyrosine kinase 2): ExTRI2 (0 up, 2 down); PMID 10790369, 25107366, 24771004
- CUBN (cubilin): NTNU Curated; PMID 20133480
- VEGFA (vascular endothelial growth factor A): ExTRI2, GEREDB (0 up, 4 down); PMID 20623179, 16198352, 12433987
- OCLN (occludin): ExTRI2; PMID 26106824
- LRP2 (LDL receptor related protein 2): NTNU Curated; PMID 20133480
- FOS (Fos proto-oncogene, AP-1 transcription factor subunit): GEREDB; PMID 17934523
- HSPA5 (heat shock protein family A (Hsp70) member 5): ExTRI2; PMID 8972186
- MYOG (myogenin): ExTRI2 (0 up, 3 down); PMID 26146542
- HLA-DQB2 (major histocompatibility complex, class II, DQ beta 2): ExTRI2; PMID 9442396
- RUNX1 (RUNX family transcription factor 1): ExTRI2 (0 up, 3 down); PMID 37608570, 19328795
- VEGFC (vascular endothelial growth factor C): ExTRI2, GEREDB (0 up, 2 down); PMID 20623179
- CLDN5 (claudin 5): ExTRI2; PMID 26106824
- CDH1 (cadherin 1): ExTRI2 (0 up, 2 down); PMID 19749785, 30784285
- HBG2 (hemoglobin subunit gamma 2): ExTRI2, HTRI, NTNU Curated; PMID 20636440

Targets with no sign in the literature, given a positive sign by the database's default rules (8):
- HEIH (hepatocellular carcinoma up-regulated EZH2-associated long non-coding RNA): ExTRI2; PMID 36059530
- EGF (epidermal growth factor): ExTRI2; PMID 12890751
- PRM1 (protamine 1): ExTRI2; PMID 10772793, 10849508
- CAT (catalase): GEREDB; PMID 3534881
- HFM1 (helicase for meiosis 1): ExTRI2; PMID 27813083
- NDRG1 (N-myc downstream regulated 1): ExTRI2; PMID 34965023
- SLC1A5 (solute carrier family 1 member 5): ExTRI2; PMID 38159852
- EGR1 (early growth response 1): ExTRI2; PMID 22053098

Regulator: YBX3 (Y-box binding protein 3)
